RCN3: innate immunity interactions
Curated in InnateDB. Organism: Homo sapiens.

- RCN3 interacts with SUFU (physical association). pull down, T cell, embryonic kidney cell line, PMID 16189514; affinity chromatography technology, PMID 16189514